Reaction: H(+) + O2 + 3'-hydroxyflavanone + NADPH = NADP(+) + 3',5'-Dihydroxyflavanone + H2O
Mass and charge balanced.
Compounds:
- H(+) (MNXM1; mnx:PROTON), H, charge 1, SMILES [H+]
- O2 (MNXM735438; chebi:15379), O2, charge 0, SMILES O=O
- 3'-hydroxyflavanone (MNXM736021; chebi:48022), C15H12O3, charge 0, SMILES O=C1CC(C2=CC=CC(O)=C2)OC2=CC=CC=C12
- NADPH (MNXM738702; chebi:57783), C21H26N7O17P3, charge -4, SMILES NC(=O)C1=CN([C@@H]2O[C@H](COP(=O)([O-])OP(=O)([O-])OC[C@H]3O[C@@H](N4C=NC5=C4N=CN=C5N)[C@H](OP(=O)([O-])[O-])[C@@H]3O)[C@@H](O)[C@H]2O)C=CC1
- NADP(+) (MNXM5; chebi:58349), C21H25N7O17P3, charge -3, SMILES NC(=O)C1=CC=C[N+]([C@@H]2O[C@H](COP(=O)([O-])OP(=O)([O-])OC[C@H]3O[C@@H](N4C=NC5=C4N=CN=C5N)[C@H](OP(=O)([O-])[O-])[C@@H]3O)[C@@H](O)[C@H]2O)=C1
- 3',5'-Dihydroxyflavanone (MNXM729583; keggC:C15609), C15H12O4, charge 0, SMILES O=C1CC(C2=CC(O)=CC(O)=C2)OC2=C1C=CC=C2
- H2O (WATER; mnx:WATER), H2O, charge 0, SMILES [H]O[H]

The same reaction in each source database:
- ModelSEED: NADPH + O2 + H+ + 3'-Hydroxyflavanone = H2O + NADP + 3',5'-Dihydroxyflavanone

Names: 3',5'-dihydroxyflavanone,NADPH:oxygen oxidoreductase; R07370
EC numbers: 1.14.13.88 (Transferred entry: 1.14.14.81)
Source identifiers: ModelSEED rxn05098
MetaNetX MNXR149893
